# GPCR;PutativeOlfR
Organism: Homo sapiens
Source: Almen2009, classes

Members (18):
OR10D3, OR10D4P, OR10J6P, OR13C6P, OR14L1, OR1F2P, OR2B3, OR2I1, OR2W6P, OR4A4P, OR4A8, OR51H1, OR52L2P, OR52P1, OR56A5, OR56B2, OR7A2P, OR9A1P